Organism: Bacillus caldotenax

Sub-pathway: L-tryptophan from chorismate
Step 1 of 5: Anthranilate synthase component 1, gene trpE, UniProt P30526, EC 4.1.3.27
  chorismate + L-glutamine = anthranilate + pyruvate + L-glutamate + H(+) [RHEA:21732]
  Cofactors: Mg(2+)
  Regulation: Feedback inhibited by tryptophan.
  Function: Part of a heterotetrameric complex that catalyzes the two-step biosynthesis of anthranilate, an intermediate in the biosynthesis of L-tryptophan. In the first step, the glutamine-binding beta subunit (TrpG) of anthranilate synthase (AS) provides the glutamine amidotransferase activity which generates ammonia as a substrate that, along with chorismate, is used in the second step, catalyzed by the large alpha subunit of AS (TrpE) to produce anthranilate. In the absence of TrpG, TrpE can synthesize anthranilate directly from chorismate and high concentrations of ammonia (By similarity).
Step 2 of 5: Anthranilate phosphoribosyltransferase, gene trpD, UniProt P30525, EC 2.4.2.18
  N-(5-phospho-beta-D-ribosyl)anthranilate + diphosphate = 5-phospho-alpha-D-ribose 1-diphosphate + anthranilate [RHEA:11768]
  Cofactors: Mg(2+)
  Function: Catalyzes the transfer of the phosphoribosyl group of 5-phosphorylribose-1-pyrophosphate (PRPP) to anthranilate to yield N-(5'-phosphoribosyl)-anthranilate (PRA).

Pathway: L-tryptophan biosynthesis (amino-acid biosynthesis) in Bacillus caldotenax.
